Organism: Pseudomonas aeruginosa PAO1
Source: PAMDB

Proteins
probable ethanolamine ammonia-lyase light chain (PA4025); Ethanolamine ammonia-lyase heavy chain (eutB, PA4024)

Metabolites
ethanolamine; ammonium; acetaldehyde

Pathway: ethanolamine utilization (PWY0-1477)